MNXR120868: apolipoprotein N-acyltransferase

Reaction: a 1-lysophospholipid + an N-acyl-(S-diacyl-sn-glyceryl)-L-cysteinyl-[lipoprotein] + H(+) = a phosphoglyceride + an (S-diacyl-sn-glyceryl)-L-cysteinyl-[apolipoprotein]
Mass and charge balanced.
Compounds:
- a 1-lysophospholipid (MNXM166749; metacycM:1-Lyso-phospholipids), C4H6O7P*2, charge -1, SMILES [*]OP(=O)([O-])OC[C@@H](CO)OC([*])=O
- an N-acyl-(S-diacyl-sn-glyceryl)-L-cysteinyl-[lipoprotein] (MNXM166796; metacycM:a-mature-triacylated-lipoprotein), C9H9NO6S*4, charge 0, SMILES [*]C(=O)N[C@@H](CSC[C@@H](COC([*])=O)OC([*])=O)C([*])=O
- H(+) (MNXM1; mnx:PROTON), H, charge 1, SMILES [H+]
- a phosphoglyceride (MNXM55319; metacycM:Phosphoglycerides), C5H5O8P*3, charge -1, SMILES [*]OP(=O)([O-])OC[C@@H](COC([*])=O)OC([*])=O
- an (S-diacyl-sn-glyceryl)-L-cysteinyl-[apolipoprotein] (MNXM731652; metacycM:Diacylglycerol-Prolipoproteins), C8H11NO5S*3, charge 1, SMILES [*]C(=O)OC[C@H](CSC[C@H]([NH3+])C([*])=O)OC([*])=O
EC numbers: 2.3.1.269 (apolipoprotein N-acyltransferase)

The same reaction in each source database:
- MetaCyc RXN-17363: an (S-diacyl-sn-glyceryl)-L-cysteinyl-[apolipoprotein] + a phosphoglyceride => an N-acyl-(S-diacyl-sn-glyceryl)-L-cysteinyl-[lipoprotein] + a 1-lysophospholipid + H+
